Automatic matches of the figure's words to Homo sapiens gene names (unchecked): LTA, IL22, LTBR, CD36, IL23A

Caption: Gut immunity coordinates diet-induced changes in the microbiota for host growth. (A) Host growth relies on the sum of interactions between diet, immunity and commensal composition. HFD is able to alter microbial community composition independently of the lymphotoxin pathway to some effect (i.e. expansion of Firmicute phyla). This may occur through different bacteria’s individual capacity to utilize the new nutrient source. However, lymphotoxin-dependent regulation of the IL-23 and IL-22 axis appears to facilitate species reduction (i.e. SFB) through the expression of anti-microbial peptides, for example RegIIIγ. Both HFD and immunity are therefore able to change to the commensal microbiota and thus influence weight gain. The lymphotoxin-signaling pathway may be agonized by dietary components, microbial products or even changes in epithelial cells that can agonize the IL-23/IL-22 axis. Cells that produce IL-22 (i.e. type 3 ILCs, Th22 cells) do not express LTβR but can express membrane-bound lymphotoxin that agonizes IL-23 from local myeloid or stromal populations that may initiate their own IL-22 production. (B) Gaps in the current model for how immunity can coordinate changes to the microbiota and influence host health. Although LTβR is emerging as a paradigm for these interactions, more knowledge is needed about how a range of human diets directly affects both the microbiome and mucosal immunity; how immunity directly affects the microbiome and vice versa; and how interactions between the diet and immunity combine to affect the microbiome and thus affect host health. It is not clear whether LTβR signaling directly influences composition of the microbiome or if instead the lymphotoxin pathway is required to maintain an appropriate immune microenvironment for the effector function of innate lymphoid cells, epithelial cells or even Th17 cells. Additionally, many factors will influence the outcome of any given model system including composition of diet and starting microbial community composition.
Paper: Linking the microbiota and metabolic disease with lymphotoxin. Vaibhav Upadhyay, et al. Int Immunol. 2013 Jul;25(7):397-403. PMC4719164, Fig. 1
Pathway figure: Gut immunity coordinates diet-induced changes in the microbiota for host growth
